Reaction: adenosine 3',5'-bisphosphate + isorhamnetin 3, 4'-bisulfate + H(+) = 3'-phosphoadenylyl sulfate + isorhamnetin 3-sulfate
Mass and charge balanced.
Compounds:
- adenosine 3',5'-bisphosphate (MNXM1103458; chebi:58343), C10H11N5O10P2, charge -4, SMILES NC1=NC=NC2=C1N=CN2[C@@H]1O[C@H](COP(=O)([O-])[O-])[C@@H](OP(=O)([O-])[O-])[C@H]1O
- isorhamnetin 3, 4'-bisulfate (MNXM18770; metacycM:CPD-11018), C16H9O13S2, charge -3, SMILES COC1=CC(C2=C(OS(=O)(=O)[O-])C(=O)C3=C(C=C([O-])C=C3O)O2)=CC=C1OS(=O)(=O)[O-]
- H(+) (MNXM1; mnx:PROTON), H, charge 1, SMILES [H+]
- 3'-phosphoadenylyl sulfate (MNXM1104555; chebi:58339), C10H11N5O13P2S, charge -4, SMILES NC1=NC=NC2=C1N=CN2[C@@H]1O[C@H](COP(=O)([O-])OS(=O)(=O)[O-])[C@@H](OP(=O)([O-])[O-])[C@H]1O
- isorhamnetin 3-sulfate (MNXM11925; metacycM:CPD-10900), C16H10O10S, charge -2, SMILES COC1=CC(C2=C(OS(=O)(=O)[O-])C(=O)C3=C(C=C([O-])C=C3O)O2)=CC=C1O

The same reaction in each source database:
- MetaCyc: isorhamnetin 3-sulfate + 3'-phosphoadenylyl-sulfate => H+ + adenosine 3',5'-bisphosphate + isorhamnetin 3, 4'-bisulfate
- ModelSEED: 3-phosphoadenylylsulfate + 3' methylquercetin 3-sulphate = Adenosine 3-5-bisphosphate + H+ + isorhamnetin 3, 4'-bisulphate

Names: RXN-10244.c

Source identifiers: MetaCyc RXN-10244, ModelSEED rxn20886
MetaNetX MNXR116348
